# SLC1A2
Organism: Homo sapiens

Complexes listed under this subunit:
1. SLC1A2 homotrimer complex: SLC1A2 x3 [CORUM, PDB; PMID 15483603; PDB:9jvv, PDB:9jvx, PDB:7xr4, PDB:9jvw, PDB:7xr6]